MetaCyc pathway: bacteriochlorophyll d biosynthesis

15 reactions in ModelSEED biochemistry, ordered through shared intermediates.

1. rxn04159 | chlorophyllide-a:NADP+ oxidoreductase | NADPH + H+ + Divinyl chlorophyllide a <=> NADP + Chlorophyllide | EC 1.3.1.75
2. rxn41329 | unnamed reaction | Chlorophyllide + 2 Oxidized-ferredoxins <=> 2 H+ + 2 Reduced-ferredoxins | EC 1.3.7.13
3. rxn41613 | unnamed reaction | (31R)-8,12-diethylbacteriochlorophyllide d <=> H2O + 3V[E,E]-bacteriochlorophyllide d | EC 4.2.1.169
4. rxn40635 | unnamed reaction | S-Adenosyl-L-methionine + 3V[E,E]-bacteriochlorophyllide d <=> S-Adenosyl-homocysteine + H+ + 12-ethyl-8-propyl-3-vinylbacteriochlorophyllide d | EC 2.1.1.332
5. rxn46874 | unnamed reaction | S-Adenosyl-L-methionine + 12-ethyl-8-propyl-3-vinylbacteriochlorophyllide d <=> S-Adenosyl-homocysteine + H+ + 12-ethyl-8-isobutyl-3-vinylbacteriochlorophyllide d
6. rxn44122 | unnamed reaction | 12-ethyl-8-isobutylbacteriochlorophyllide d <=> H2O + 12-ethyl-8-isobutyl-3-vinylbacteriochlorophyllide d
7. rxn44224 | unnamed reaction | NADPH + H+ => NADP + Chlorophyllide | EC 1.3.1.75
8. rxn45251 | unnamed reaction | H2O + Chlorophyllide <=> CO2 + Methanol + 3V[E,M]-bacteriochlorophyllide d | EC 3.1.1.100
9. rxn43512 | unnamed reaction | S-Adenosyl-L-methionine + 3V[E,M]-bacteriochlorophyllide d <=> S-Adenosyl-homocysteine + H+ + 3V[E,E]-bacteriochlorophyllide d | EC 2.1.1.331
10. rxn44429 | unnamed reaction | 12-ethyl-8-propylbacteriochlorophyllide d <=> H2O + 12-ethyl-8-propyl-3-vinylbacteriochlorophyllide d
11. rxn45503 | unnamed reaction | H+ + Farnesyldiphosphate + (31R)-8-ethyl-12-methylbacteriochlorophyllide d <=> PPi + (31R)-8-ethyl-12-methylbacteriochlorophyll d
12. rxn45841 | unnamed reaction | H+ + Farnesyldiphosphate + 12-ethyl-8-isobutylbacteriochlorophyllide d <=> PPi + 12-ethyl-8-isobutylbacteriochlorophyll d
13. rxn46008 | unnamed reaction | H+ + Farnesyldiphosphate + (31R)-8,12-diethylbacteriochlorophyllide d <=> PPi + (31R)-8,12-diethylbacteriochlorophyll d
14. rxn47233 | unnamed reaction | (31R)-8-ethyl-12-methylbacteriochlorophyllide d <=> H2O + 3V[E,M]-bacteriochlorophyllide d
15. rxn47681 | unnamed reaction | H+ + Farnesyldiphosphate + 12-ethyl-8-propylbacteriochlorophyllide d <=> PPi + 12-ethyl-8-propylbacteriochlorophyll d

Classes: Chlorophyll Biosynthesis; Porphyrin Compound Biosynthesis; Cofactor, Prosthetic Group, Electron Carrier, and Vitamin Biosynthesis